IGLV7-43: pathway-derived functional interactions
Reactome functional interaction network. Organism: Homo sapiens.

IGLV7-43 acts on [catalysis, same complex, shared input] VAV2, VAV3.
IGLV7-43 acts on [catalysis] C2, C4A, C4B, GAB2, GRAP2, ITK, LAT, LAT2, LCP2, PRKCQ, RAC1, SHC1, TEC.
IGLV7-43 acts on and is acted on by [activation, catalysis, same complex, shared input] C1QA, C1QB, C1QC.
IGLV7-43 acts on and is acted on by [catalysis, same complex, shared input] BLNK, BTK, CD247, CD3G, CD79A, CD79B, FCGR1A, FCGR2A, FCGR3A, GRB2, IGHD, IGHG1, IGHG2, IGHG3, IGHG4, IGHM, IGHV, IGHV1-2, IGHV1-46, IGHV1-69, IGHV2-5, IGHV2-70, IGHV3-11, IGHV3-13, IGHV3-23, IGHV3-30, IGHV3-33, IGHV3-48, IGHV3-53, IGHV3-7, IGHV3-9, IGHV4-34, IGHV4-39, IGHV4-59, IGHV7-81, IGLC1, IGLC2, IGLC3, IGLC6, IGLC7, NCK1, PLCG1, PLCG2, SH3KBP1, SOS1, VAV1.
IGLV7-43 acts on and is acted on by [catalysis, shared input] IGKC, IGKV1-12, IGKV1-16, IGKV1-17, IGKV1-33, IGKV1-39, IGKV1-5, IGKV1D-12, IGKV1D-16, IGKV2-29, IGKV2-30, IGKV2D-28, IGKV2D-30, IGKV2D-40, IGKV3-11, IGKV3-15, IGKV3-20, IGKV3D-20, IGKV4-1, IGKV5-2, IGLV, IGLV1-40, IGLV1-44, IGLV1-47, IGLV1-51, IGLV2-11, IGLV2-14, IGLV2-23, IGLV2-8, IGLV3-1, IGLV3-19, IGLV3-21, IGLV3-25, IGLV3-27, IGLV6-57, V1-11, V1-13, V1-16, V1-20, V1-3, V1-5, V1-7, V1-9, V2-11, V2-15, V2-17, V2-19, V2-8, V3-2, V3-3, V3-4, V4-1, V4-2, V4-6, V5-1, V5-4, V5-6.
IGLV7-43 inhibits (-) and is acted on by [catalysis, inhibition, same complex] LYN.
IGLV7-43 inhibits (-) and is acted on by [catalysis, inhibition] BLK, FYN.
IGLV7-43 is acted on by [activation] CRP.
IGLV7-43 is acted on by [catalysis, inhibition, same complex, shared input] SYK.
IGLV7-43 is acted on by [catalysis] FGR, HCK, SRC, YES1.
IGLV7-43 is functionally linked, without direction, to [same complex, same reaction, shared input] CD22, PTPN6.
IGLV7-43 is functionally linked, without direction, to [same complex, shared input] CRK, DOCK1, ELMO1, ELMO2, FCAMR, FCER1A, FCER1G, FCGR2B, MS4A2, PIK3CA, PIK3CB, PIK3R1, PIK3R2, SERPING1.
IGLV7-43 is functionally linked, without direction, to [same complex] AMBP, C1R, C1S, IGHA1, IGHA2, IGHE, JCHAIN.
IGLV7-43 is functionally linked, without direction, to [shared input] ACTR2, ACTR3, ARPC1A, ARPC1B, ARPC2, ARPC3, ARPC4, ARPC5, MYH2, MYO1C.